# RNASEL
Organism: Homo sapiens

Complexes listed under this subunit:
1. RNASEL x2 [PDB; PDB:4g8k, PDB:4oav, PDB:4g8l]